EC 4.4.1.11: methionine gamma-lyase (BRENDA) (part 4 of 5)
Reaction: L-methionine + H2O = methanethiol + NH3 + 2-oxobutanoate

Saa, L.; Mato, J.M.; Pavlov, V. Assays for methionine beta-lyase and S-adenosyl-L-homocysteine hydrolase based on enzymatic formation of CdS quantum dots in situ (2012), Anal. Chem., 84, 8961-8965.
Organisms: Pseudomonas putida, Pseudomonas putida ICR 3460
Natural substrates and products: L-homocysteine -> 2-oxobutanoate + NH3 + hydrogen sulfide [Pseudomonas putida, Pseudomonas putida ICR 3460]
Substrates and products: L-homocysteine -> 2-oxobutanoate + NH3 + hydrogen sulfide (product: methionine gamma-lyase catalyzes the decomposition of homocysteine to hydrogen sulfide which forms fluorescent CdS nanoparticles in the presence of Cd(NO3)2. Hydrogen sulfide dissociates to yield S2? anions which readily interact with Cd2+ forming fluorescent CdS nanocrystals, assay method development and evaluation, overview) [Pseudomonas putida, Pseudomonas putida ICR 3460]
Cofactors: pyridoxal 5'-phosphate (4 mol of pyridoxal 5'-phosphate per mole of enzyme) [Pseudomonas putida]
Function: metabolism (the enzyme is responsible for the alpha,beta,gamma-elimination and gamma,beta-replacement in analogues of L-methionione such as L-homocysteine, through degradation to keto acids, ammonia, and H2S in anaerobic bacteria and parasitic protozoa) [Pseudomonas putida]
Source tissue: commercial preparation [Pseudomonas putida]
Subunits: tetramer (4 * 43000, SDS-PAGE) [Pseudomonas putida]
Molecular weight: 43000 Da (4 * 43000, SDS-PAGE) [Pseudomonas putida]; 172000 Da (gel filtration) [Pseudomonas putida]
pH optimum: 6.4 (assay at) [Pseudomonas putida]
Temperature optimum: 37 °C (assay at) [Pseudomonas putida]
Purification: native enzyme by anion exchange chromatography and gel filtration [Pseudomonas putida]
Application: analysis (the enzyme can be used for detection of S-adenosyl-L-homocysteine hydrolase activity and inhibition in a simple and robust fluorogenic enzymatic assay, method development, overview) [Pseudomonas putida]
Names used: MGL [Pseudomonas putida]

Revtovich, S.V.; Morozova, E.A.; Khurs, E.N.; Zakomirdina, L.N.; Nikulin, A.D.; Demidkina, T.V.; Khomutov, R.M. Three-dimensional structures of noncovalent complexes of Citrobacter freundii methionine gamma-lyase with substrates (2011), Biochemistry (Moscow), 76, 564-570.
Organisms: Citrobacter freundii
Protein: megL (Q84AR1)
Substrates and products: L-1-amino-3-methylthiopropylphosphinic acid + H2O -> methanethiol + NH3 + propanoylphosphinic acid (Arg374 and Ser339 are involved in the binding of carboxyl groups of the substrate, the hydroxyl of Tyr113 is a potential acceptor of a proton from the amino groups of the amino acid); S-ethyl-L-cysteine + H2O -> ethanethiol + NH3 + pyruvate (Arg374 and Ser339 are involved in the binding of carboxyl groups of the substrate, the hydroxyl of Tyr113 is a potential acceptor of a proton from the amino groups of the amino acid. Formation of external aldimine, conformational changes in the active center enable the Tyr58 hydroxyl group to occupy a position favorable for protonation of the leaving group)
Cofactors: pyridoxal 5'-phosphate
Inhibitors (-): L-norleucine (Arg374 and Ser339 are involved in the binding of carboxyl groups of the inhibitor, the hydroxyl of Tyr113 is a potential acceptor of a proton from the amino groups of the amino acid)
Ki: 0.6 mM for L-norleucine (pH and temperature not specified in the publication)
KM: steady-state kinetics; 0.17 mM for S-ethyl-L-cysteine (pH and temperature not specified in the publication); 1.2 mM for L-1-amino-3-methylthiopropylphosphinic acid (pH and temperature not specified in the publication)
Function: evolution (the enzyme belongs to the subclass of cystathionine beta-lyase with type I folding of the polypeptide chain of pyridoxal 5'-phosphate-dependent enzymes); physiological function (the pyridoxal5'-phosphate-dependent enzyme catalyzes the gamma-elimination and gamma-replacement of L-methionine and its derivatives and the reactions of beta-elimination and beta-replacement of L-cysteine and S-substituted L-cysteines. The enzyme also catalyzes the reactions of gamma-elimination and gamma-replacement of the phosphinic analogue of methionine, Met-PH. Met-PH has a high antibacterial activity, is an effective fungi cide under field conditions, and inhibits the growth of tumor cells due to transformation into a metabolically stable phosphonic analog of S-adenosylmethionine)
Subunits: tetramer (dimer of dimers, each dimer contains two active centers formed by amino acid residues of both subunits of the dimer. The protein monomer consists of three domains: N-terminal, central PLP-binding, and C-terminal)
Crystal structure: enzyme in complex with gamma-(L-1-amino-3-methylthiopropylphosphinic acid), beta-(S-ethyl-L-cysteine), and L-norleucine, soaking of holoenzyme crystals in a cryoprotective solution containing 35% PEG monomethyl ether 2000, 50 mM Tris-HCl, pH 8.5, 0.2 mM pyridoxal 5'-phosphate, 25 mM DTT, with addition of the respective ligand, 6.8 mM of beta-(S-ethyl-L-cysteine), 40 mM L-norleucine, or 48 mM gamma-(L-1-amino-3-methylthiopropylphosphinic acid), during different time intervals of 5-120 min, 1-2 weeks, X-ray diffraction structure determination and anaysis at 1.45-1.84 A resolution, molecular replacement
Names used: MGL

Revtovich, S.V.; Faleev, N.G.; Morozova, E.A.; Anufrieva, N.V.; Nikulin, A.D.; Demidkina, T.V. Crystal structure of the external aldimine of Citrobacter freundii methionine gamma-lyase with glycine provides insight in mechanisms of two stages of physiological reaction and isotope exchange of alpha- and beta-protons of competitive inhibitors (2014), Biochimie, 101, 161-167.
Organisms: Citrobacter freundii
Protein: megL (Q84AR1)
Reaction and mechanism: L-methionine + H2O = methanethiol + NH3 + 2-oxobutanoate (gamma-elimination reaction mechanism and intermediates, overview)
Natural substrates and products: L-methionine + H2O -> methanethiol + NH3 + 2-oxobutanoate (gamma-elimination reaction)
Substrates and products: L-methionine + H2O -> methanethiol + NH3 + 2-oxobutanoate (gamma-elimination reaction, initial aldimine, quinonoid, and ketimine intermediates of the gamma-elimination reaction, possible concerted mechanisms of reversible ketimine formation and pro-(R)-Calpha-proton exchange, overview)
Cofactors: pyridoxal 5'-phosphate
Inhibitors (-): glycine (competitive inhibitor, subtle conformational changes provide effective binding of the inhibitor and facilitate labilization of Calpha-protons of the external aldimine, binding structure, overview)
Function: catalytic residues: Lys210 is the base, and Tyr113 acts as a general acid, active site structure, overview
Crystal structure: purified recombinant enzyme in complex with inhibitor glycine, crystals are obtained using a method without the presence of ammonium sulfate, complexing with glycine by soaking of holoenzyme crystals in a cryoprotective mother liquid solution to which glycine is added stepwise from 5 mM to 20 mM during 20 min,, 1-2 weeks, X-ray diffraction structure determination and analysis at 2.45 A resolution, molecular replacement
Names used: MGL

Fukumoto, M.; Kudou, D.; Murano, S.; Shiba, T.; Sato, D.; Tamura, T.; Harada, S.; Inagaki, K. The role of amino acid residues in the active site of L-methionine gamma-lyase from Pseudomonas putida (2012), Biosci. Biotechnol. Biochem., 76, 1275-1284.
Organisms: Pseudomonas putida
Protein: mdeA (P13254)
Substrates and products: DL-homocysteine + 2-mercaptoethanol -> H2S + S-(beta-hydroxyethyl)-L-homocysteine (gamma-replacement reaction, wild-type enzyme); L-cysteine + 2-mercaptoethanol -> H2S + S-(beta-hydroxyethyl)-L-cysteine (beta-replacement reaction, wild-type enzyme and mutant C116H); L-methionine + 2-mercaptoethanol -> methanethiol + S-(beta-hydroxyethyl)-L-homocysteine (gamma-replacement reaction, wild-type enzyme); S-methyl-L-cysteine + 2-mercaptoethanol -> ?
Cofactors: pyridoxal 5'-phosphate
Inhibitors (-): DL-propargylglycine (inhibition profiles of wild-type and mutant enzymes, overview)
KM: 0.04 mM for L-methionine (pH 8.0, 37°C, recombinant mutant K240R); 0.2 mM for L-cysteine (pH 8.0, 37°C, recombinant wild-type enzyme); 0.2 mM for L-cysteine (pH 8.0, 37°C, recombinant mutant Y114F/C116H); 0.2 mM for DL-homocysteine (pH 8.0, 37°C, recombinant mutant Y114F/C116H); 0.3 mM for L-cysteine (pH 8.0, 37°C, recombinant mutant C166H); 0.3 mM for L-cysteine (pH 8.0, 37°C, recombinant mutants K240R and K240M); 0.4 mM for S-methyl-L-cysteine (pH 8.0, 37°C, recombinant mutant Y114F/C116H); 0.5 mM for L-methionine (pH 8.0, 37°C, recombinant wild-type enzyme); 0.6 mM for DL-homocysteine (pH 8.0, 37°C, recombinant mutant K240R); 0.7 mM for S-methyl-L-cysteine (pH 8.0, 37°C, recombinant wild-type enzyme); 0.8 mM for DL-homocysteine (pH 8.0, 37°C, recombinant mutant K240N); 1 mM for L-cysteine (pH 8.0, 37°C, recombinant mutants K240I and K240N); 1.1 mM for DL-homocysteine (pH 8.0, 37°C, recombinant wild-type enzyme); 1.4 mM for DL-homocysteine (pH 8.0, 37°C, recombinant mutant C166H); 1.4 mM for DL-homocysteine (pH 8.0, 37°C, recombinant mutant K240M); 2.1 mM for S-methyl-L-cysteine (pH 8.0, 37°C, recombinant mutant C166H); 2.3 mM for L-methionine (pH 8.0, 37°C, recombinant mutant C166H); 4.8 mM for L-methionine (pH 8.0, 37°C, recombinant mutant K240I); 5.7 mM for L-methionine (pH 8.0, 37°C, recombinant mutant K240M); 6 mM for DL-homocysteine (pH 8.0, 37°C, recombinant mutant K240I); 9.8 mM for L-methionine (pH 8.0, 37°C, recombinant mutant K240N)
kcat: 0.03 s-1 for L-methionine (pH 8.0, 37°C, recombinant mutant C166H); 0.12 s-1 for S-methyl-L-cysteine (pH 8.0, 37°C, recombinant mutant Y114F/C116H); 0.89 s-1 for L-cysteine (pH 8.0, 37°C, recombinant mutant Y114F/C116H); 1.06 s-1 for L-cysteine (pH 8.0, 37°C, recombinant mutant K240N); 1.36 s-1 for DL-homocysteine (pH 8.0, 37°C, recombinant mutant Y114F/C116H); 1.45 s-1 for L-cysteine (pH 8.0, 37°C, recombinant mutant K240R); 1.58 s-1 for S-methyl-L-cysteine (pH 8.0, 37°C, recombinant wild-type enzyme); 1.66 s-1 for L-cysteine (pH 8.0, 37°C, recombinant mutant K240M); 2.13 s-1 for L-cysteine (pH 8.0, 37°C, recombinant wild-type enzyme); 2.23 s-1 for L-cysteine (pH 8.0, 37°C, recombinant mutant K240I); 5.03 s-1 for DL-homocysteine (pH 8.0, 37°C, recombinant mutant K240N); 22.7 s-1 for DL-homocysteine (pH 8.0, 37°C, recombinant mutant K240R); 23.3 s-1 for L-cysteine (pH 8.0, 37°C, recombinant mutant C166H); 28.8 s-1 for DL-homocysteine (pH 8.0, 37°C, recombinant mutant K240M); 33.4 s-1 for L-methionine (pH 8.0, 37°C, recombinant wild-type enzyme); 46.3 s-1 for S-methyl-L-cysteine (pH 8.0, 37°C, recombinant mutant C166H); 48.4 s-1 for DL-homocysteine (pH 8.0, 37°C, recombinant mutant C166H); 62.2 s-1 for DL-homocysteine (pH 8.0, 37°C, recombinant mutant K240I); 71 s-1 for DL-homocysteine (pH 8.0, 37°C, recombinant wild-type enzyme)
kcat/KM: 0.01 mM-1 s-1 for L-methionine (pH 8.0, 37°C, recombinant mutant C166H); 0.3 mM-1 s-1 for S-methyl-L-cysteine (pH 8.0, 37°C, recombinant mutant Y114F/C116H); 1.06 mM-1 s-1 for L-cysteine (pH 8.0, 37°C, recombinant mutant K240N); 1.8 mM-1 s-1 for L-methionine (pH 8.0, 37°C, recombinant mutant K240N); 2.23 mM-1 s-1 for L-cysteine (pH 8.0, 37°C, recombinant mutant K240I); 2.36 mM-1 s-1 for S-methyl-L-cysteine (pH 8.0, 37°C, recombinant wild-type enzyme); 4.45 mM-1 s-1 for L-cysteine (pH 8.0, 37°C, recombinant mutant Y114F/C116H); 4.83 mM-1 s-1 for L-cysteine (pH 8.0, 37°C, recombinant mutant K240R); 5.46 mM-1 s-1 for L-methionine (pH 8.0, 37°C, recombinant mutant K240I); 5.53 mM-1 s-1 for L-cysteine (pH 8.0, 37°C, recombinant mutant K240M); 6.29 mM-1 s-1 for DL-homocysteine (pH 8.0, 37°C, recombinant mutant K240N); 6.8 mM-1 s-1 for DL-homocysteine (pH 8.0, 37°C, recombinant mutant Y114F/C116H); 10.4 mM-1 s-1 for DL-homocysteine (pH 8.0, 37°C, recombinant mutant K240I); 10.7 mM-1 s-1 for L-cysteine (pH 8.0, 37°C, recombinant wild-type enzyme); 20.6 mM-1 s-1 for L-methionine (pH 8.0, 37°C, recombinant mutant K240M); 20.6 mM-1 s-1 for DL-homocysteine (pH 8.0, 37°C, recombinant mutant K240M); 22 mM-1 s-1 for S-methyl-L-cysteine (pH 8.0, 37°C, recombinant mutant C166H); 34.6 mM-1 s-1 for DL-homocysteine (pH 8.0, 37°C, recombinant mutant C166H); 37.8 mM-1 s-1 for DL-homocysteine (pH 8.0, 37°C, recombinant mutant K240R); 39 mM-1 s-1 for L-methionine (pH 8.0, 37°C, recombinant mutant K240R); 64.5 mM-1 s-1 for DL-homocysteine (pH 8.0, 37°C, recombinant wild-type enzyme); 66.8 mM-1 s-1 for L-methionine (pH 8.0, 37°C, recombinant wild-type enzyme); 77.7 mM-1 s-1 for L-cysteine (pH 8.0, 37°C, recombinant mutant C166H)
Function: general acid catalytic residue is conserved Tyr114, conserved residue Lys240 is important for substrate recognition and structural stability, conserved residue Asp241 is also important in the elimination reaction, structure-function analysis, overview
Variants: C116H (site-directed mutagenesis, the H-bond network of the mutant is broken affecting catalytic residue Tyr114, the mutant acquires a beta-elimination activity, and shows high conformational changes upon substrate binding, implicating an altered substrate specificity, highly increased for L-cysteine and reduced for L-methionine, compared to the wild-type enzyme); C116H/Y114F (site-directed mutagenesis, almost inactive mutant in gamma- and beta-elimination reactions of amino acids with 2-mercaptoethanol, no activity with L-methionine); D241E (site-directed mutagenesis, the mutant shows reduced activity in the elimination reaction compared to the wild-type enzyme); D241H (site-directed mutagenesis, the mutant shows reduced activity in the elimination reaction compared to the wild-type enzyme); D241I (site-directed mutagenesis, the mutant shows reduced activity in the elimination reaction compared to the wild-type enzyme); D241K (site-directed mutagenesis, the mutant shows reduced activity in the elimination reaction compared to the wild-type enzyme); D241M (site-directed mutagenesis, the mutant shows reduced activity in the elimination reaction compared to the wild-type enzyme); D241N (site-directed mutagenesis, the mutant shows reduced activity in the elimination reaction compared to the wild-type enzyme); D241R (site-directed mutagenesis, the mutant shows reduced activity in the elimination reaction compared to the wild-type enzyme); D241T (site-directed mutagenesis, the mutant shows reduced activity in the elimination reaction compared to the wild-type enzyme); K240D (site-directed mutagenesis, the mutant shows reduced activity in the elimination reaction compared to the wild-type enzyme); K240E (site-directed mutagenesis, the mutant shows reduced activity in the elimination reaction compared to the wild-type enzyme); K240H (site-directed mutagenesis, the mutant shows reduced activity in the elimination reaction compared to the wild-type enzyme); K240M (site-directed mutagenesis, the mutant shows reduced activity in the elimination reaction compared to the wild-type enzyme); K240R (site-directed mutagenesis, the mutant shows reduced activity in the elimination reaction compared to the wild-type enzyme); K240S (site-directed mutagenesis)
pH optimum: 8 (assay at)
Temperature optimum: 37 °C (assay at)
Thermal stability: 50 °C (purified wild-type enzyme and mutants, all completely stable, except for mutants D241H and D241I loosing about 10% activity); 70 °C (purified mutant D241R, loss of 70% activity); 75 °C (purified wild-type enzyme and mutants D241T, D241M, D241N, D241E, D241H, D241K, K240S, K240R, and K240C completely stable up to, loss of 35% activity for mutant K240N, of 15% for D241I, of 85% for mutant K240M, and of 95% for mutant K240I and D241R, profiles, overview); 80 °C (purified wild-type enzyme and mutants, inactivation of all besides mutants D241E, and K240N, retaining 20% and K240M retaining 10% activity, respectively)
Crystal structure: purified recombinant wild-type and mutant C116H enzymes, the latter complexed with L-methionine or L-homocysteine, sitting drop vapour diffusion method, mixing of 500 nl of 20 mg/ml protein 10 mM HEPES-NaOH, pH 7.4, with 500 nl of reservoir solution containing 200 mM MES-NaOH, pH 6.2, with 12.5% w/v PEG6000, 250 mm ammonium sulfate, 0.5 mM pyridoxal 5'-phosphate, and 0.5% v/v 2-mercaptoethanol, and equilibration against 0.1 ml of reservoir solution, 20°C, for ligand binding soaking of crystals in reservoir solution containing 50 mM amino acid, method optimization, X-ray diffraction structure determination and analysis at 2.1-2.6 A resolution, molecular replacement
Cloning: recombinant expression of wild-type and mutant enzymes in Escherichia coli strain HB101
Purification: recombinant wild-type and mutant enzymes from Escherichia coli strain HB101 by PEG 6000 fractionation, dialysis, folowed by anion exchange chromatography, and gel filtration
Names used: L-methionine gamma-lyase; MGL

Huang, T.; Joshi, V.; Jander, G. The catabolic enzyme methionine gamma-lyase limits methionine accumulation in potato tubers (2014), Plant Biotechnol. J., 12, 883-893.
Organisms: Solanum tuberosum
Protein: cv. Desiree, gene StMGL1
Natural substrates and products: L-methionine + H2O -> methanethiol + NH3 + 2-oxobutanoate (gamma-elimination reaction)
Function: malfunction (in planta silencing of StMGL1 results in an increased methionine to isoleucine ratio in the free amino acid profile of potato tubers and, in some transgenic lines, elevated accumulation of free methionine. In both wild-type and transgenic tubers, the ratio of methionine to isoleucine is negatively correlated with the level of StMGL1 transcript); physiological function (the catabolic enzyme methionine gamma-lyase limits methionine accumulation in potato tubers. In both wild-type and transgenic tubers, the ratio of methionine to isoleucine is negatively correlated with the level of StMGL1 transcript)
Source tissue: tuber
Variants: gene silencing by siRNA, amino acid profiling of transgenic lines, overview
Cloning: gene StMGL1, expression analysis
Names used: MGL

Khan, M.A.; Lopez-Munoz, M.M.; Kaspar, C.W.; Hung, K.F. Activities of methionine-gamma-lyase in the acidophilic archaeon Ferroplasma acidarmanus strain fer1 (2013), Res. Rep. Biol., 4, 11-22.
Organisms: Ferroplasma acidarmanus, Ferroplasma acidarmanus Fer1
Substrates and products: using whole-cell lysate of Ferroplasma acidarmanus fer1, pyridoxal 5'-phosphate-dependent and L-methionine-dependent production of alpha-keto compounds and thiol groups is demonstrated, thus indicating the presence of methionine gamma-lyase in this acidophilic archaeon [Ferroplasma acidarmanus, Ferroplasma acidarmanus Fer1]
Cloning: expression in Escherichia coli [Ferroplasma acidarmanus]
Names used: fer1MgL2 [Ferroplasma acidarmanus]

Revtovich, S.; Anufrieva, N.; Morozova, E.; Kulikova, V.; Nikulin, A.; Demidkina, T. Structure of methionine gamma-lyase from Clostridium sporogenes (2016), Acta Crystallogr. Sect. F, 72, 65-71 .
Organisms: Clostridium sporogenes, Clostridium sporogenes ATCC 15579
Protein: J7TA22 [Clostridium sporogenes, Clostridium sporogenes ATCC 15579]
Cofactors: pyridoxal 5'-phosphate (PLP-binding domain (residues 63-261) is typical for PLP-dependent enzymes with the type I fold) [Clostridium sporogenes]
Crystal structure: to 2.37 A resolution [Clostridium sporogenes]
Names used: MegL [Clostridium sporogenes]

Foo, T.C.; Terentis, A.C.; Venkatachalam, K.V. A continuous spectrophotometric assay and nonlinear kinetic analysis of methionine gamma-lyase catalysis (2016), Anal. Biochem., 507, 21-26 .
Organisms: Porphyromonas gingivalis
Protein: C3VMV9
Substrates and products: L-methionine + H2O -> methanethiol + NH3 + 2-oxobutanoate; L-methionine sulfone + H2O -> ? + NH3 + 2-oxobutanoate
KM: 1.2 mM for L-methionine (pH 7.5, 37°C); 38 mM for L-methionine sulfone (pH 7.5, 37°C)
kcat: 5.47 s-1 for L-methionine (pH 7.5, 37°C); 34.13 s-1 for L-methionine sulfone (pH 7.5, 37°C)
kcat/KM: 0.9 mM-1 s-1 for L-methionine sulfone (pH 7.5, 37°C); 4.55 mM-1 s-1 for L-methionine (pH 7.5, 37°C)
Application: analysis (assay for methionine gamma-lyase-catalyzed gamma-elimination reactions of L-methionine and its analogues with 2-oxobutanoate as product. The assay employs UV-Vis spectrophotometry to continuously monitor the rate of formation of 2-oxobutanoate by its absorbance at 315 nm)

Anufrieva, N.V.; Faleev, N.G.; Morozova, E.A.; Bazhulina, N.P.; Revtovich, S.V.; Timofeev, V.P.; Tkachev, Y.V.; Nikulin, A.D.; Demidkina, T.V. The role of active site tyrosine 58 in Citrobacter freundii methionine gamma-lyase (2015), Biochim. Biophys. Acta, 1854, 1220-1228 .
Organisms: Citrobacter freundii
Protein: megL (Q84AR1)
Substrates and products: DL-homocysteine + H2O -> 2-oxobutanoate + NH3 + hydrogen sulfide; L-methionine + H2O -> methanethiol + NH3 + 2-oxobutanoate; S-benzyl-L-cysteine + H2O -> thiobenzyl alcohol + NH3 + 2-oxopropanoate; S-ethyl-L-cysteine + H2O -> ethanethiol + NH3 + 2-oxopropanoate; S-ethyl-L-homocysteine + H2O -> ethanethiol + NH3 + 2-oxobutanoate
KM: 2.75 mM for S-Benzyl-L-cysteine (mutant Y58F, pH 8.0, 30°C); 3.46 mM for DL-homocysteine (mutant Y58F, pH 8.0, 30°C); 8.11 mM for S-ethyl-L-homocysteine (mutant Y58F, pH 8.0, 30°C); 8.19 mM for S-ethyl-L-cysteine (mutant Y58F, pH 8.0, 30°C); 19.65 mM for L-methionine (mutant Y58F, pH 8.0, 30°C)
kcat: 0.88 s-1 for DL-homocysteine (mutant Y58F, pH 8.0, 30°C); 2.07 s-1 for S-ethyl-L-homocysteine (mutant Y58F, pH 8.0, 30°C); 2.38 s-1 for S-ethyl-L-cysteine (mutant Y58F, pH 8.0, 30°C); 2.66 s-1 for L-methionine (mutant Y58F, pH 8.0, 30°C); 3.34 s-1 for S-Benzyl-L-cysteine (mutant Y58F, pH 8.0, 30°C)
kcat/KM: 0.121 mM-1 s-1 for S-Benzyl-L-cysteine (mutant Y58F, pH 8.0, 30°C); 0.135 mM-1 s-1 for L-methionine (mutant Y58F, pH 8.0, 30°C); 0.254 mM-1 s-1 for DL-homocysteine (mutant Y58F, pH 8.0, 30°C); 0.255 mM-1 s-1 for S-ethyl-L-homocysteine (mutant Y58F, pH 8.0, 30°C); 0.291 mM-1 s-1 for S-ethyl-L-cysteine (mutant Y58F, pH 8.0, 30°C)
Specific activity: 3.25 µmol/min/mg (mutant Y58F, pH 8.0, 30°C)
Variants: Y58F (mutation leads to a decrease of catalytic efficiencies in both gamma- and beta-elimination reactions of about two orders of magnitude and to a change of rate the limiting step of the physiological reaction)
Crystal structure: structure of mutant Y58F, to 1.96 A resolution. The mutation does not result in essential changes of the conformation of the active site

Raboni, S.; Revtovich, S.; Demitri, N.; Giabbai, B.; Storici, P.; Cocconcelli, C.; Faggiano, S.; Rosini, E.; Pollegioni, L.; Galati, S.; Buschini, A.; Morozova, E.; Kulikova, V.; Nikulin, A.; Gabellieri, E.; Cioni, P.; Demidkina, T.; Mozzarelli, A. Engineering methionine gamma-lyase from Citrobacter freundii for anticancer activity (2018), Biochim. Biophys. Acta, 1866, 1260-1270 .
Organisms: Citrobacter freundii
Protein: megL (Q84AR1)
Substrates and products: L-methionine + H2O -> methanethiol + NH3 + 2-oxobutanoate
KM: 0.8 mM for L-methionine (wild-type, pH 7.2, 30°C); 1.6 mM for L-methionine (mutant P360Q, pH 7.2, 30°C); 2.7 mM for L-methionine (mutant V358Y, pH 7.2, 30°C); 3.7 mM for L-methionine (mutant P357I, pH 7.2, 30°C); 5.5 mM for L-methionine (mutant A366Y, pH 7.2, 30°C)
kcat: 7.4 s-1 for L-methionine (mutant P360Q, pH 7.2, 30°C); 7.9 s-1 for L-methionine (wild-type, pH 7.2, 30°C); 8 s-1 for L-methionine (mutant A366Y, pH 7.2, 30°C); 9 s-1 for L-methionine (mutant P357I, pH 7.2, 30°C); 15.1 s-1 for L-methionine (mutant V358Y, pH 7.2, 30°C)
kcat/KM: 1.5 mM-1 s-1 for L-methionine (mutant A366Y, pH 7.2, 30°C); 2.4 mM-1 s-1 for L-methionine (mutant P357I, pH 7.2, 30°C); 4.6 mM-1 s-1 for L-methionine (mutant P360Q, pH 7.2, 30°C); 5.6 mM-1 s-1 for L-methionine (mutant V358Y, pH 7.2, 30°C); 9.7 mM-1 s-1 for L-methionine (wild-type, pH 7.2, 30°C)
Variants: A366Y (mutant of the C-terminal flexible loop at the active site entry channel); site-saturation mutagenesis at residues of the C-terminal flexible loop at the active site entry channel, P357, V358, P360 and A366; P357I (mutant of the C-terminal flexible loop at the active site entry channel); P360Q (mutant of the C-terminal flexible loop at the active site entry channel); V358Y (mutant exhibits a 1.9fold increase in the catalytic rate and a 3fold increase in Km value, catalytic efficiency is similar to wild type MGL. The cytotoxic activity towards a panel of cancer and nonmalignant cell lines is lower than that of wild-type)
Crystal structure: mutant V358Y, to 1.45 A resolution
Application: medicine (mutant V358Y selectively inhibits cancer cell growth with a half-maximal inhibitory concentration almost 2fold lower than the wild type)

Morozova, E.; Kulikova, V.; Rodionov, A.; Revtovich, S.; Anufrieva, N.; Demidkina, T. Engineered Citrobacter freundii methionine gamma-lyase effectively produces antimicrobial thiosulfinates (2016), Biochimie, 128-129, 92-98 .
Organisms: Citrobacter freundii
Protein: megL (Q84AR1)
Substrates and products: alliin + H2O -> allicin + pyruvic acid + NH3; ethiin + H2O -> ethanesulfenic acid + pyruvate + NH3; L-methionine + H2O -> methanethiol + NH3 + 2-oxobutanoate; methiin + H2O -> methanesulfenic acid + pyruvate + NH3; O-acetyl-L-homoserine + H2O -> 2-oxobutanoate + NH3 + acetate; O-acetyl-L-serine + H2O -> 2-oxopropanoate + NH3 + acetate; S-ethyl-L-cysteine + H2O -> ethanethiol + NH3 + 2-oxopropanoate; S-methyl-L-cysteine + H2O -> methanethiol + NH3 + 2-oxopropanoate
KM: 0.26 mM for S-ethyl-L-cysteine (mutant C115A, pH 8.0, 30°C); 0.3 mM for L-methionine (mutant C115A, pH 8.0, 30°C); 0.44 mM for alliin (mutant C115H, pH 8.0, 30°C); 0.457 mM for ethiin (mutant C115H, pH 8.0, 30°C); 0.57 mM for methiin (mutant C115H, pH 8.0, 30°C); 0.63 mM for methiin (mutant C115A, pH 8.0, 30°C); 0.8 mM for S-methyl-L-cysteine (mutant C115A, pH 8.0, 30°C); 0.93 mM for S-ethyl-L-cysteine (mutant C115H, pH 8.0, 30°C); 1.75 mM for alliin (mutant C115A, pH 8.0, 30°C); 2.46 mM for O-acetyl-L-homoserine (mutant C115H, pH 8.0, 30°C); 2.62 mM for S-methyl-L-cysteine (mutant C115H, pH 8.0, 30°C); 2.88 mM for O-acetyl-L-serine (mutant C115A, pH 8.0, 30°C); 3.68 mM for O-acetyl-L-serine (mutant C115H, pH 8.0, 30°C); 5.48 mM for ethiin (mutant C115A, pH 8.0, 30°C); 6 mM for O-acetyl-L-homoserine (mutant C115A, pH 8.0, 30°C)
kcat: 0.22 s-1 for L-methionine (mutant C115A, pH 8.0, 30°C); 0.41 s-1 for alliin (mutant C115A, pH 8.0, 30°C); 0.57 s-1 for S-ethyl-L-cysteine (mutant C115A, pH 8.0, 30°C); 1.25 s-1 for ethiin (mutant C115A, pH 8.0, 30°C); 1.35 s-1 for O-acetyl-L-serine (mutant C115A, pH 8.0, 30°C); 1.38 s-1 for S-methyl-L-cysteine (mutant C115A, pH 8.0, 30°C); 1.63 s-1 for methiin (mutant C115A, pH 8.0, 30°C); 2.93 s-1 for O-acetyl-L-serine (mutant C115H, pH 8.0, 30°C); 5.14 s-1 for methiin (mutant C115H, pH 8.0, 30°C); 5.59 s-1 for ethiin (mutant C115H, pH 8.0, 30°C); 6.23 s-1 for O-acetyl-L-homoserine (mutant C115A, pH 8.0, 30°C); 6.5 s-1 for S-ethyl-L-cysteine (mutant C115H, pH 8.0, 30°C); 11.31 s-1 for alliin (mutant C115H, pH 8.0, 30°C); 18.29 s-1 for O-acetyl-L-homoserine (mutant C115H, pH 8.0, 30°C); 23.08 s-1 for S-methyl-L-cysteine (mutant C115H, pH 8.0, 30°C)
kcat/KM: 0.23 mM-1 s-1 for alliin (mutant C115A, pH 8.0, 30°C); 0.23 mM-1 s-1 for ethiin (mutant C115A, pH 8.0, 30°C); 0.46 mM-1 s-1 for O-acetyl-L-serine (mutant C115A, pH 8.0, 30°C); 0.69 mM-1 s-1 for L-methionine (mutant C115A, pH 8.0, 30°C); 0.8 mM-1 s-1 for O-acetyl-L-serine (mutant C115H, pH 8.0, 30°C); 1.04 mM-1 s-1 for O-acetyl-L-homoserine (mutant C115A, pH 8.0, 30°C); 1.7 mM-1 s-1 for S-methyl-L-cysteine (mutant C115A, pH 8.0, 30°C); 2.24 mM-1 s-1 for S-ethyl-L-cysteine (mutant C115A, pH 8.0, 30°C); 2.6 mM-1 s-1 for methiin (mutant C115A, pH 8.0, 30°C); 6.99 mM-1 s-1 for S-ethyl-L-cysteine (mutant C115H, pH 8.0, 30°C); 7.43 mM-1 s-1 for O-acetyl-L-homoserine (mutant C115H, pH 8.0, 30°C); 8.81 mM-1 s-1 for S-methyl-L-cysteine (mutant C115H, pH 8.0, 30°C); 9.02 mM-1 s-1 for methiin (mutant C115H, pH 8.0, 30°C); 12 mM-1 s-1 for ethiin (mutant C115H, pH 8.0, 30°C); 25.7 mM-1 s-1 for alliin (mutant C115H, pH 8.0, 30°C)
Variants: C115A (mutation leads to a decrease of the catalytic efficiency in the gamma-elimination reaction of the physiological substrate by more than an order of magnitude); C115H (mutation leads to loss of activity in the gamma-elimination reaction of the physiological substrate. The catalytic efficiency in the beta-elimination reaction of S-substituted L-cysteine sulfoxides is increased by about an order of magnitude compared to the wild type)
Cloning: expression in Escherichia coli

Kulikova, V.; Morozova, E.; Rodionov, A.; Koval, V.; Anufrieva, N.; Revtovich, S.; Demidkina, T. Non-stereoselective decomposition of (+-)-S-alk(en)yl-l-cysteine sulfoxides to antibacterial thiosulfinates catalyzed by C115H mutant methionine gamma-lyase from Citrobacter freundii (2018), Biochimie, 151, 42-44 .
Organisms: Citrobacter freundii
Protein: megL (Q84AR1)
Substrates and products: (+)-alliin + H2O -> allicin + pyruvate + NH3; (+)methiin + H2O -> methanesulfenic acid + pyruvate + NH3; (+)propiin + H2O -> propane-1-sulfenic acid + pyruvate + NH3; (+-)-alliin + H2O -> allicin + pyruvate + NH3; (+-)-butiin + H2O -> butane-1-sulfenic acid + pyruvate + NH3; (+-)-ethiin + H2O -> ethanesulfenic acid + pyruvate + NH3; (+-)methiin + H2O -> methanesulfenic acid + pyruvate + NH3; (+-)propiin + H2O -> propane-1-sulfenic acid + pyruvate + NH3; enzyme additionally catalyzes the beta-elimination reaction of (+-)-S-alk(en)yl-L-cysteine sulfoxides to yield thiosulfinate, reaction of EC 4.4.1.4. It can decompose both diastereomers equally; S-butyl-L-cysteine + H2O -> butanethiol + NH3 + 2-oxopropanoate; S-ethyl-L-cysteine + H2O -> ethanethiol + NH3 + 2-oxopropanoate; S-methyl-L-cysteine + H2O -> methanethiol + NH3 + 2-oxopropanoate; S-propyl-L-cysteine + H2O -> propanethiol + NH3 + 2-oxopropanoate
Variants: C115H (mutant cleaves S-alk(en)yl-L-cysteine sulfoxides more effectively than the wild type, reaction of EC 4.4.1.4)
Cloning: expression in Escherichia coli

Morozova, E.A.; Anufrieva, N.V.; Davydov, D.Z.; Komarova, M.V.; Dyakov, I.N.; Rodionov, A.N.; Demidkina, T.V.; Pokrovsky, V.S. Plasma methionine depletion and pharmacokinetic properties in mice of methionine gamma-lyase from Citrobacter freundii, Clostridium tetani and Clostridium sporogenes (2017), Biomed. Pharmacother., 88, 978-984 .
Organisms: Citrobacter freundii, Clostridium sporogenes, Clostridium sporogenes ATCC 15579, Clostridium tetani
Protein: megL (Q84AR1) [Citrobacter freundii]; J7TA22 [Clostridium sporogenes, Clostridium sporogenes ATCC 15579]; A0A1L7H888 [Clostridium tetani]
Application: medicine (mice plasma methionine decreases to undetectable level 10 min after methionine gamma lyase 1000 U/kg injection. The enzyme shows a pharmakokinetic half-life of 0.76 h) [Clostridium tetani]; medicine (mice plasma methionine decreases to undetectable level 10 min after methionine gamma lyase 1000 U/kg injection. The enzyme shows a pharmakokinetic half-life of 0.91 h) [Clostridium sporogenes]; medicine (mice plasma methionine decreases to undetectable level 10 min after methionine gamma lyase 1000 U/kg injection. The enzyme shows a pharmakokinetic half-life of 1.69 h) [Citrobacter freundii]

Song, H.; Xu, R.; Guo, Z. Identification and characterization of a methionine gamma-lyase in the calicheamicin biosynthetic cluster of Micromonospora echinospora (2015), ChemBioChem, 16, 100-109 .
Organisms: Micromonospora echinospora
Protein: calE6 (Q8KNG3)
Substrates and products: L-methionine + H2O -> methanethiol + NH3 + 2-oxobutanoate
Cofactors: pyridoxal 5'-phosphate (protein-to-cofactor ratio is 2:1. The cofactor is removable by incubating with hydroxylamine hydrochloride and is readily restored by incubation with free PLP)
KM: 98 mM for L-methionine (pH 8.0, 23°C)
kcat: 0.1 s-1 for L-methionine (pH 8.0, 23°C)
kcat/KM: 0.001 mM-1 s-1 for L-methionine (pH 8.0, 23°C)
Crystal structure: to 2.0 A resolution. Active site resiudes are G105 and V322
Names used: CalE6